Type: protein
Organism: Homo sapiens

Curated causal relations that act on it:
1. PPP3CB (Serine/threonine-protein phosphatase 2B catalytic subunit beta isoform) up-regulates the activity of [this protein] by dephosphorylation at Ser313 (TALHRSKsHEFQLGH), Ser198 (IRTHLSQsPRVPSKC), Thr290 (NKLKPPGtPPPSSRK).
  Evidence (PMID 19560418; Mus musculus): These findings indicate that calcineurin modulates the phosphorylation state of [this protein], but not KSR1, and identifies S198, T287, and the S310 14-3-3 binding site as the [this protein] residues targeted by calcineurin. the negative regulators 14-3-3
2. PPP3CC (Serine/threonine-protein phosphatase 2B catalytic subunit gamma isoform) up-regulates the activity of [this protein] by dephosphorylation at Ser313 (TALHRSKsHEFQLGH), Ser198 (IRTHLSQsPRVPSKC), Thr290 (NKLKPPGtPPPSSRK).
  Evidence (PMID 19560418; Mus musculus): These findings indicate that calcineurin modulates the phosphorylation state of [this protein], but not KSR1, and identifies S198, T287, and the S310 14-3-3 binding site as the [this protein] residues targeted by calcineurin. the negative regulators 14-3-3

Regulated entity: KSR2
Identifier: Q6VAB6
Protein name: Kinase suppressor of Ras 2